Caption: Pathway map summarizing the effect of growth stage (pre-germination and leaf rosette) and photoperiodic lighting treatments: NL, NL + photoperiodic lighting with fluorescence light (FL), NL + photoperiodic lighting with LEDs R:FR 3:1 (R:FR 3:1), and NL + photoperiodic lighting with LEDs R:FR 1:3 (R:FR 1:3), on leaves and tuberous roots of the two hybrids MBO (A) and MDR (B) of Ranunculus asiaticus L. The heat map results were calculated as Logarithm base 1.5 (Log1.5) of single values/total average values and visualized using a false-color scale, with red indicating an increase and blue a decrease. The significant ratios were indicated in the squares.
Paper: Metabolic Profile and Performance Responses of Ranunculus asiaticus L. Hybrids as Affected by Light Quality of Photoperiodic Lighting. Petronia Carillo, et al. Front Plant Sci. 2020;11:597823. PMC7727310, F3
Pathway figure: Metabolic Profile and Performance Responses of Ranunculus asiaticus L. Hybrids as Affected by Light Quality of Photoperiodic Lighting
